Curated chemical-gene interactions, Comparative Toxicogenomics Database
Organism: Mus musculus

Effects on cell and tissue processes:
- [the compound co-treated with 2-(3,4-dimethoxybenzyl)-7-(1-(1-hydroxyethyl)-4-phenylbutyl)-5-methylimidazo(5,1-f)(1,2,4)triazin-4 (3H)-one] inhibits the reaction [Oxygen deficiency results in increased cardiac muscle hypertrophy], in Heart Ventricles (PMID 24899690)
- [Oxygen deficiency co-treated with 2-(3,4-dimethoxybenzyl)-7-(1-(1-hydroxyethyl)-4-phenylbutyl)-5-methylimidazo(5,1-f)(1,2,4)triazin-4 (3H)-one co-treated with the compound] results in increased cGMP biosynthetic process, in Plasma (PMID 24899690)
- the compound promotes the reaction [INS protein results in increased establishment of protein localization to plasma membrane], in 3T3-L1 Cells (PMID 30591588)
- the compound promotes the reaction [[INS protein results in increased establishment of protein localization to plasma membrane] which affects the localization of SLC2A4 protein], in 3T3-L1 Cells (PMID 30591588)

Compound: racecadotril (MeSH C049331)
